OGDHL: innate immunity interactions
Curated in InnateDB. Organism: Homo sapiens.

- OGDHL interacts with STAT3 (physical association). pull down, epithelial cell, embryonic kidney cell line, PMID 21988832; affinity chromatography technology, PMID 21988832